Regulon: HST1 regulon
Organism: Saccharomyces cerevisiae S288c
Source: YEASTRACT+
Targets: 1292 genes: 0 with DNA binding evidence, 1292 with expression evidence, 0 with both
Sign: positive means that the factor raises the gene's expression
Systematic name: YOL068C
Product: histone deacetylase HST1

Microarray analysis - WT vs TF Deletion (indirect evidence; Reimand 2010, PMID 20385592). Strain BY4741; S288C; R1158. Condition: Standard YPD conditions Dataset ewxtracted from The Longhorn Array Database (LAD). Transcription factor gene deletion. Genes negatively regulated (128):
PHO5, RXT2, YSW1, DTR1, SPO23, SPS22, FUS1, FRM2, RMD1, YDR042C, SPR28, DON1, PHM6, MOR1, SPP41, LDM1, MAM1, MAG1, YFL040W, YFL012W, DCV1, PES4, RRT5, BNA6, YGL262W,
ZRT1, YGL230C, YGL138C, SPR3, THI4, HGH1, SNG1, YGR259C, TNA1, YHL012W, SRB2, CUP1-1, YHR054C, CUP1-2, ANS1, SPL2, PFS1, PHO12, REV7, DCG1, BNA1, BNA2, YJR079W, SOR1, STE3,
YKL177W, CDC16, DAL80, MMM1, SPO75, AFB1, YLR041W, OSW2, CRR1, BNA5, YLR232W, EST1, TOP3, SSP120, PIG1, CDA1, SPO77, YLR460C, SMA2, PRM6, NSE5, SPO20, PEX9, RCH1, SNZ1,
FUS2, ADG3, SNO2, YNL319W, HXT14, PRM1, SPS18, YNL203C, YNL034W, PUL4, YNR064C, YOL162W, YOL160W, HXT11, GAS4, IZH4, SPO21, LDS2, YOL024W, NRT1, YOR072W, OST2, SPR1, THI72, SPR2,
OSW1, MUM3, SFG1, UBC11, PYK2, YOR364W, YOR365C, YOR366W, MF(ALPHA)1, SPO19, EEB1, YPL077C, SRL4, SMA1, YPR077C, LDS1, YAR053W, PHO11, MIX23, BNA4, FIG1, CST26, GIP1, YBR053C, YJL043W,
LOH1, HXT12, MIP6

Microarray analysis - WT vs TF Deletion (indirect evidence; Reimand 2010, PMID 20385592). Strain BY4741; S288C; R1158. Condition: Standard YPD conditions Dataset ewxtracted from The Longhorn Array Database (LAD). Transcription factor gene deletion. Genes positively regulated (101):
TPS1, ARA1, PCS60, YCR050C, ENA2, GRX3, TMS1, NUP42, GIC2, UBC6, MYG1, YFL068W, YFL067W, MDJ1, HNM1, VHT1, RNH70, YHL050C, ERG9, RPN10, YHR217C, YHR219W, HIS5, AGE2, ERG20,
AVT1, MDE1, TAH11, ADD66, YKR012C, PSR1, ALT1, ICT1, YLR101C, MAS1, TOS4, MSC3, LCB5, YLR269C, DCS1, NMA1, SPP382, MAG2, ERG13, TUB3, GTR1, YOX1, YML6, IRC21, ERG29,
GID8, GAS3, ERG8, YME2, YMR315W, YNL337W, VNX1, RFA2, MCK1, MRPS18, BXI1, PCL1, PDR17, TDA7, DMA2, YNL115C, OCA1, APP1, EOS1, MLF3, YDJ1, YNL058C, YNL057W, POR1, COG5,
LAP2, COQ2, MCH4, DUF1, DSC2, NUF2, HST1, STI1, CDC21, PTC5, ECM3, BFR1, HIS3, MKK1, DGA1, ENV9, RAX1, MIP1, YRF1-7, TRE1, BRO1, SVL3, SWI1, HEK2, YBR062C,
YBR071W

RNA-seq analysis - WT vs TF Deletion (indirect evidence; James Theoga Raj 2019, PMID 30760525). Strain BY4742. Condition: Grown in liquid synthetic minimal medium (YNB) with arginine at 30°C overnight, diluted and cultivated to mid-log phase before isolation of total RNA. 10 mM 3-amino-triazole (3AT) was added to cultures grown to mid-log phase for further 8 h. Transcription factor gene deletion. Genes regulated, sign not stated (1165):
SEO1, YAL065C, FLO9, PHO5, VPS15, YBR116C, TPS1, ATG42, ADH5, RTC2, YSW1, ARA1, ICS2, SSE2, SEC66, DTR1, YPC1, MBA1, MED8, KTR3, DUR12, MET8, TDP1, ENP1, SPO23,
YPT10, REI1, UBX7, CHK1, DUG2, HAB1, YBR287W, YBR292C, SUL1, PHO89, COS2, YCL065W, CHA1, MRC1, FYV5, MIC10, KTA1, SPS22, ATG22, GFD2, STE50, FUS1, FRM2, AGP1, KCC4,
BUD3, CWH36, RER1, RVS161, ADY2, YCR023C, SNT1, RRT12, BUD23, CPR4, RSA4, SRB8, CDC50, ADH7, HBT1, FMP45, GDH2, PRR2, NOP6, NUS1, YDL186W, PCL9, DLD1, UGA3, NRP1,
NOP14, YDL124W, YDL114W-A, YDL114W, ATG20, BUG1, LUC7, YDL085C-A, NDE2, MRK1, YDL057W, YDL050C, KNH1, SIR2, PRM7, GPR1, YDL026W, RTK1, DIA3, GPM2, YDL009C, APC11, GAL3, SNQ2, GCV1,
FAL1, MRH1, CPP3, YDR042C, HEM13, YOS9, UBC5, OCA6, DOS2, TPS2, VPS41, AFR1, BMH2, TMN2, YDR124W, SWF1, VPS61, SAC3, HSP42, UPS3, SPR28, CRF1, HTA1, ADK1, PEX5,
TRS23, PAM1, BTT1, MET32, CTA1, EXG2, MSW1, DON1, TLD1, PHM6, SSD1, BFR2, GPI11, HIM1, GPI8, MRPS28, FCF1, SPC110, GGA1, MOR1, KEI1, XRS2, ARH1, ATP17, SDH6,
ARO10, COI1, HPT1, DIT2, DIT1, YDR415C, BNA7, PPZ2, SSN2, UTP6, PPN1, MFA1, TRS31, VPS52, IZH1, LPP1, SDH7, SPS2, SPS1, QCR7, HSP31, FIT1, IRC4, YDR541C, DSF1,
HPA3, SIT1, CAN1, CIN8, PRB1, SOM1, SDD1, AFG1, YEL045C, HYP2, ECM10, BUD16, YEL028W, YEL023C, EDC3, GLC3, MIT1, VAB2, YEA4, TIR1, PRP22, YAT2, ACA1, PET117, PCL6,
FCY21, FCY22, CEM1, VHR2, ICL1, RGI1, VTC1, MRX1, YER084W, LDM1, SBH1, DOT6, PUP3, SHC1, UBP9, SSA4, MAM1, DSE1, RSP5, PMD1, GLC7, YER134C, COX15, MAG1, LSM5,
YER158C, FMP10, TOG1, YER187W, YER188W, SNZ3, ZNF1, YFL040W, RPL22B, MIL1, RIM15, HAC1, STE2, GAT1, MDJ1, HSP12, YFL012W-A, YFL012W, HXT10, AUA1, MSH4, YPI1, YFR006W, YFR012W-A, CMK1,
GSY1, CSS2, PES4, RRT5, QCR6, ERJ5, BNA6, RMD8, KGD4, IRC7, VEL1, ADH4, HXK2, HFM1, YGL230C, VID30, YPT32, POX1, YGL204C, YGL185C, STR3, ATG1, YGL177W, SPO74, YGL159W,
CDC43, YGL152C, RRT6, GPI10, HUL5, YGL138C, SNT2, RSM23, ARO5, CUE3, YGL109W, LIF1, MF(ALPHA)2, GUP1, YGL081W, MNP1, PKP2, ALG13, RNA15, OCH1, PNC1, HOP2, ATE1, BIL2, ERG26,
PEX31, STF2, SEC9, UGA1, VMA7, ERV1, GSC2, TIM21, YGR035C, YGR039W, TFC4, YGR050C, MUP1, LST7, SPR3, COX18, YGR064W, YGR079W, TWF1, PDC6, CTT1, PRP31, DAM1, MEP1, YGR130C,
FHN1, VPS62, THI4, ECL1, YGR153W, CHO2, NSR1, TIF4631, TRS65, PSD2, CBP4, XKS1, SNG1, PMT6, YGR201C, MVB12, RTA1, RSM27, AMA1, YGR226C, BNS1, PHB2, PHO81, YHB1, KEL2,
LSC2, BRF1, SOL4, RIE1, PUP2, ENO1, GND2, RAD2, TNA1, YGR273C, TAF1, RTT102, RNH70, MAL12, DFP4, MUP3, DUR3, OTU2, SHU1, NEM1, ERG11, DIA4, SPO13, YSC83, ECM12,
MYO1, SRB2, NCP1, YHK8, FSH1, YHR049C-A, CPR2, VMA22, SSF1, NOP10, IRE1, RTC3, GAR1, GRE3, CDC12, NDT80, ANS1, SPL2, ARO9, YHR140W, SKG6, LAM1, ENO2, FMO1, RGD3,
SSP1, PFS1, YHR210C, PHO12, POT1, BNR1, AIM20, UBP7, ESL1, TPM2, POG1, QDR1, RPI1, PRM5, HOS4, SLM1, YIL100W, SGA1, RSM25, SDS3, SPO22, SEC6, RNR3, ARC15, PRM2,
CKA1, CAP2, SSM4, ATG45, BAR1, YIL014C-A, TIR3, EPS1, DJP1, EGH1, FLO11, DAL1, DAL4, DAL2, DCG1, DAL3, NRE1, IRC24, GTT1, HXT9, YJL218W, OPT1, LAA1, ELO1, YJL195C,
CDC6, YJL193W, ATG36, SET2, TPK1, FMP33, PIR5, CIS3, FAR1, INO1, IRC9, LCB3, MTC1, YJL107C, GSH1, YJL027C, RRN7, CTK2, SAG1, MHO1, TMA22, ESS1, BNA1, RAD26, HUL4,
PTK2, MNN14, RPA12, OPI3, MOG1, BNA2, YJR079W, JJJ3, LIH1, JHD2, DMO1, IBA57, MNS1, NMD5, SGM1, MET5, HIR3, YJR142W, YJR149W, DAN1, DAN4, DAL5, PGU1, AAD10, MCH2,
FRE2, COS9, SRY1, JEN1, URA1, OXP1, PTK1, MIA40, FAT3, ASH1, SPE1, COY1, NNK1, KKQ8, YKL165C-A, MCD4, YKL147C, RPC25, YKL136W, APL2, RRN3, DGR2, SBA1, YKL115C, YKL107W,
SEG2, YPF1, UTP11, CWP1, BUD2, YKL091C, CYT2, MDH1, DHR2, STB6, YET1, NUP120, DEF1, DCW1, PHD1, UGP1, TTI1, MAE1, DID4, PAP1, YKR005C, FPT1, YKR012C, YKR015C, MIC60,
HEL1, YKR018C, IRS4, NTR2, SPO14, YKR033C, DAL80, YKR040C, YSR3, GLG1, KTR2, PAM17, GPT2, MET1, ECM4, MTD1, MRPL20, MLP1, GEX2, MHT1, JLP1, YLL056C, YLL054C, FRE6, FPS1,
VPS13, ENT4, TPO1, YEH1, SOF1, SPO75, RTT109, DNM1, THI73, IZH3, UBR2, SNF7, YLR031W, PAU23, COX12, EMA19, OSW2, SHM2, RFU1, GAL2, SMC4, CSF1, ALT1, ERG27, REA1,
YLR112W, AVL9, CFT2, ZRT2, CKI1, PDC5, PUT1, YLR152C, IDP2, CBF5, YLR184W, SKG3, ATG26, SEC13, CRR1, FRE1, COA4, MSC3, ECM22, BNA5, CDD1, YLR255C, YLR257W, LCB5, MET17,
UBC12, CDA1, CDA2, CDC25, YLR311C, PEX30, REC102, YLR338W, SPO77, GAS2, YLR345W, DIC1, ADE13, VPS38, DCR2, YLR363W-A, GRX8, ARC18, CSR1, BDF1, CTR3, PUN1, URA4, CAR2, SST2,
PDP3, PAU4, PHO84, YML119W, NAB6, ATR1, DAT1, COQ5, TAF13, DUS1, CFF1, WAR1, COG8, DAK1, ITT1, SMA2, NTE1, HUG1, GAL80, PRM6, RRN11, SPT5, VRL1, PLB2, PLB1,
ANY1, SPO20, PEX9, STB4, RSF1, RCH1, CSM3, UBX4, NAT4, TVP18, RCO1, ADH3, VBA1, SNZ1, MUB1, SRT1, SPG4, MED11, SHH3, ADE17, GID8, LDO16, ATG16, CVM1, HLJ1,
YMR173W-A, PAI3, SIP18, FPY1, GCV2, ICY1, YMR209C, CEF1, TRS130, FSH2, MRPL44, ORA1, FUS2, TRI1, RNH1, ZRC1, ADG3, YMR245W, YMR253C, PET111, ROY1, YMR265C, RSN1, RRN9, URA10,
CAT8, GPI12, YKU70, DSS1, ADE4, YME2, ADH2, UBP15, NIP1, YMR315W, YMR316C-B, YMR317W, YMR321C, COS1, SNZ2, HXT14, MRPS18, PRM1, MET2, GOR1, ALP1, PIK1, ATX1, SIN4, YNL234W,
YNL228W, SPS19, GCR2, SLZ1, YNL195C, DUG3, SKO1, YNL165W, CBK1, ASI2, NSG2, ALF1, MFA2, MPF1, YNL134C, TEP1, TOM70, NCS2, DBP2, LEU4, YNL095C, APP1, MSK1, YNL057W, LAP2,
NCE103, YNL018C, HEF3, YNL011C, ATO2, URK1, ATP23, EGO4, MVD1, AGA1, FPK1, LYS9, NOG2, HOL1, BIO5, MNT4, YNR064C, PDR18, YNR071C, HXT17, MAN2, AIF1, COS10, YOL162W, YOL160W,
YOL159C-A, CSS3, ENB1, HPF1, ZPS1, YOL153C, FRE7, SPT20, RIB4, GAS4, YGK3, MDH2, TRM11, SMF1, MCH4, RRI2, PAP2, ITR2, IZH4, SPO21, HAL9, ATG34, SDH5, HST1, RTG1,
YOL057W, RRT8, YOL035C, MDM38, YOL024W, CMK2, IRC10, HRD1, YSP3, DNL4, AUS1, YOR013W, RTS1, PEP12, YOR041C, TMC1, VHS3, ASE1, SLD7, YOR062C, CYT1, GYP1, NRT1, YOR082C, RKI1,
AZF1, ADE2, YOR131C, VPS17, YOR139C, ARP8, SPP2, ATG40, ISN1, DCS2, MPC54, YOR186W, SPR1, PEX27, TOA1, SPR2, STE13, RCN2, WTM2, WTM1, HES1, SSP2, PUS7, OSW1, PAC1,
TPO4, YOR283W, RDL2, SNF2, MUM3, RAX1, CPA1, SPS4, SFG1, COT1, LDB19, MYO2, YOR333C, UBC11, YOR342C, YOR343C, REV1, PYK2, MNE1, VTS1, YOR364W, YOR365C, SCP1, ALD4, GDH1,
AMF1, YOR379C, FIT2, FIT3, FRE5, YOR387C, SAM3, PBI1, DIP5, CUB1, YPL257W, HFI1, YPL251W, GYP5, RBD2, YPL245W, HUT1, GRE1, FLC1, TPK2, YPL197C, APL5, RSA1, PRM3, GUP2,
TCO89, NIP100, DAP1, SET6, YPL162C, KES1, SPO19, HHO1, NAN1, VPS30, YPL113C, CAR1, GDE1, ATG21, EEB1, RPS9A, CWC27, LGE1, OAZ1, ISM1, YPL035C, SRL4, TRM44, SMA1, RMI1,
RAD1, VTC3, RET3, NCR1, CIT3, YPR002C-A, AIM45, ICL2, SUT2, CMR3, YPR015C, AGC1, YOP1, CSR2, TFB4, YPR064W, YPR077C, ASR1, YPR099C, ISR1, DBF20, MRD1, CLB5, ANT1, YPR130C,
MSS18, RRP9, MEP3, LOA1, TAZ1, YPR146C, TPO3, GPH1, DPM1, QCR2, AQY1, OPT2, YPR196W, SNR161, SNR80, SNR81, SNR84, SNR86, SNR87, GDH3, BDH2, BDH1, GCV3, YAL037W, FRT2,
DRS2, LDS1, CYS3, NUP60, ADE1, DFP1, YAR030C, YAT1, SWH1, YAR053W, PHO11, YAR075W, YBL113C, MIX23, PKC1, RTG3, ATP1, BNA4, BRN1, SCS22, HOI1, YBL081W, ATG8, YBL070C, SEF1,
YBL065W, PRX1, PTC3, YBL053W, PIN4, RRT1, FUI1, PRE7, ERD2, YBL029W, PIM1, SCT1, LAA2, ECM15, NTH2, GPI18, HHF1, GRX7, CPP1, GAL10, FUR4, FIG1, FAT1, QDR3, GIP1,
REG2, MRX18, UBP14, TSC3, CNM1, NRG2, TAT1, HSP26, ECM8, UBC4, TEC1, GWT1, ARG3, IML2, PRY1, PRY3, JEM1, YJL070C, UTP18, YJL068C, MRPL8, TDH1, CHM7, SDH9, YJL043W,
MHP1, LOH1, IRC18, ECM19, YBR219C, COQ21, TYC1, YCL012C, SNR19, SNR17B, YER078W-A, YFL041W-A, SNR17A, YGR146C-A, LSO2, YGR204C-A, SNR11, DPI8, DPA10, NME1, YMR175W-A, YMR230W-A, SNR10, DGR1, MIP6,
YOL013W-B, MCO10, YOR032W-A, SNR13, LSR1, YAL063C-A, YAL037C-A, SNR128, AAP1, SNR3, SNR30, SNR32, SNR33, SNR34, SNR35, SNR36, SNR37, SNR38, SNR4, SNR42, SNR45, SNR46, SNR47, SNR5, SNR50,
SNR56, SNR58, SNR6, SNR63, SNR64, SNR68, SNR69, SNR71, SNR8, YDR210C-D, YMR050C, RPR1, SCR1, MIN6, YBL100W-B, RUF23, COX26, WIP1, RDN5-1, YGL194C-A, DPC7, MRA1, YDR183C-A, YDR371C-A, YER006C-A,
YER076W-A, YER084W-A, YER088W-B, YER133W-A, YER158W-A, YFL021C-A, YFL013W-A, YHL006W-A, YHR165W-A, YHR193C-A, YIL100C-A, YIR030W-A, YLL047W, YLR120W-A, YPL222C-A

RNA-seq analysis - WT vs TF Deletion (indirect evidence; James Theoga Raj 2019, PMID 30760525). Strain BY4742. Condition: Grown in SD medium. Transcription factor gene deletion. Genes regulated, sign not stated (1165):
SEO1, YAL065C, FLO9, PHO5, VPS15, YBR116C, TPS1, ATG42, ADH5, RTC2, YSW1, ARA1, ICS2, SSE2, SEC66, DTR1, YPC1, MBA1, MED8, KTR3, DUR12, MET8, TDP1, ENP1, SPO23,
YPT10, REI1, UBX7, CHK1, DUG2, HAB1, YBR287W, YBR292C, SUL1, PHO89, COS2, YCL065W, CHA1, MRC1, FYV5, MIC10, KTA1, SPS22, ATG22, GFD2, STE50, FUS1, FRM2, AGP1, KCC4,
BUD3, CWH36, RER1, RVS161, ADY2, YCR023C, SNT1, RRT12, BUD23, CPR4, RSA4, SRB8, CDC50, ADH7, HBT1, FMP45, GDH2, PRR2, NOP6, NUS1, YDL186W, PCL9, DLD1, UGA3, NRP1,
NOP14, YDL124W, YDL114W-A, YDL114W, ATG20, BUG1, LUC7, YDL085C-A, NDE2, MRK1, YDL057W, YDL050C, KNH1, SIR2, PRM7, GPR1, YDL026W, RTK1, DIA3, GPM2, YDL009C, APC11, GAL3, SNQ2, GCV1,
FAL1, MRH1, CPP3, YDR042C, HEM13, YOS9, UBC5, OCA6, DOS2, TPS2, VPS41, AFR1, BMH2, TMN2, YDR124W, SWF1, VPS61, SAC3, HSP42, UPS3, SPR28, CRF1, HTA1, ADK1, PEX5,
TRS23, PAM1, BTT1, MET32, CTA1, EXG2, MSW1, DON1, TLD1, PHM6, SSD1, BFR2, GPI11, HIM1, GPI8, MRPS28, FCF1, SPC110, GGA1, MOR1, KEI1, XRS2, ARH1, ATP17, SDH6,
ARO10, COI1, HPT1, DIT2, DIT1, YDR415C, BNA7, PPZ2, SSN2, UTP6, PPN1, MFA1, TRS31, VPS52, IZH1, LPP1, SDH7, SPS2, SPS1, QCR7, HSP31, FIT1, IRC4, YDR541C, DSF1,
HPA3, SIT1, CAN1, CIN8, PRB1, SOM1, SDD1, AFG1, YEL045C, HYP2, ECM10, BUD16, YEL028W, YEL023C, EDC3, GLC3, MIT1, VAB2, YEA4, TIR1, PRP22, YAT2, ACA1, PET117, PCL6,
FCY21, FCY22, CEM1, VHR2, ICL1, RGI1, VTC1, MRX1, YER084W, LDM1, SBH1, DOT6, PUP3, SHC1, UBP9, SSA4, MAM1, DSE1, RSP5, PMD1, GLC7, YER134C, COX15, MAG1, LSM5,
YER158C, FMP10, TOG1, YER187W, YER188W, SNZ3, ZNF1, YFL040W, RPL22B, MIL1, RIM15, HAC1, STE2, GAT1, MDJ1, HSP12, YFL012W-A, YFL012W, HXT10, AUA1, MSH4, YPI1, YFR006W, YFR012W-A, CMK1,
GSY1, CSS2, PES4, RRT5, QCR6, ERJ5, BNA6, RMD8, KGD4, IRC7, VEL1, ADH4, HXK2, HFM1, YGL230C, VID30, YPT32, POX1, YGL204C, YGL185C, STR3, ATG1, YGL177W, SPO74, YGL159W,
CDC43, YGL152C, RRT6, GPI10, HUL5, YGL138C, SNT2, RSM23, ARO5, CUE3, YGL109W, LIF1, MF(ALPHA)2, GUP1, YGL081W, MNP1, PKP2, ALG13, RNA15, OCH1, PNC1, HOP2, ATE1, BIL2, ERG26,
PEX31, STF2, SEC9, UGA1, VMA7, ERV1, GSC2, TIM21, YGR035C, YGR039W, TFC4, YGR050C, MUP1, LST7, SPR3, COX18, YGR064W, YGR079W, TWF1, PDC6, CTT1, PRP31, DAM1, MEP1, YGR130C,
FHN1, VPS62, THI4, ECL1, YGR153W, CHO2, NSR1, TIF4631, TRS65, PSD2, CBP4, XKS1, SNG1, PMT6, YGR201C, MVB12, RTA1, RSM27, AMA1, YGR226C, BNS1, PHB2, PHO81, YHB1, KEL2,
LSC2, BRF1, SOL4, RIE1, PUP2, ENO1, GND2, RAD2, TNA1, YGR273C, TAF1, RTT102, RNH70, MAL12, DFP4, MUP3, DUR3, OTU2, SHU1, NEM1, ERG11, DIA4, SPO13, YSC83, ECM12,
MYO1, SRB2, NCP1, YHK8, FSH1, YHR049C-A, CPR2, VMA22, SSF1, NOP10, IRE1, RTC3, GAR1, GRE3, CDC12, NDT80, ANS1, SPL2, ARO9, YHR140W, SKG6, LAM1, ENO2, FMO1, RGD3,
SSP1, PFS1, YHR210C, PHO12, POT1, BNR1, AIM20, UBP7, ESL1, TPM2, POG1, QDR1, RPI1, PRM5, HOS4, SLM1, YIL100W, SGA1, RSM25, SDS3, SPO22, SEC6, RNR3, ARC15, PRM2,
CKA1, CAP2, SSM4, ATG45, BAR1, YIL014C-A, TIR3, EPS1, DJP1, EGH1, FLO11, DAL1, DAL4, DAL2, DCG1, DAL3, NRE1, IRC24, GTT1, HXT9, YJL218W, OPT1, LAA1, ELO1, YJL195C,
CDC6, YJL193W, ATG36, SET2, TPK1, FMP33, PIR5, CIS3, FAR1, INO1, IRC9, LCB3, MTC1, YJL107C, GSH1, YJL027C, RRN7, CTK2, SAG1, MHO1, TMA22, ESS1, BNA1, RAD26, HUL4,
PTK2, MNN14, RPA12, OPI3, MOG1, BNA2, YJR079W, JJJ3, LIH1, JHD2, DMO1, IBA57, MNS1, NMD5, SGM1, MET5, HIR3, YJR142W, YJR149W, DAN1, DAN4, DAL5, PGU1, AAD10, MCH2,
FRE2, COS9, SRY1, JEN1, URA1, OXP1, PTK1, MIA40, FAT3, ASH1, SPE1, COY1, NNK1, KKQ8, YKL165C-A, MCD4, YKL147C, RPC25, YKL136W, APL2, RRN3, DGR2, SBA1, YKL115C, YKL107W,
SEG2, YPF1, UTP11, CWP1, BUD2, YKL091C, CYT2, MDH1, DHR2, STB6, YET1, NUP120, DEF1, DCW1, PHD1, UGP1, TTI1, MAE1, DID4, PAP1, YKR005C, FPT1, YKR012C, YKR015C, MIC60,
HEL1, YKR018C, IRS4, NTR2, SPO14, YKR033C, DAL80, YKR040C, YSR3, GLG1, KTR2, PAM17, GPT2, MET1, ECM4, MTD1, MRPL20, MLP1, GEX2, MHT1, JLP1, YLL056C, YLL054C, FRE6, FPS1,
VPS13, ENT4, TPO1, YEH1, SOF1, SPO75, RTT109, DNM1, THI73, IZH3, UBR2, SNF7, YLR031W, PAU23, COX12, EMA19, OSW2, SHM2, RFU1, GAL2, SMC4, CSF1, ALT1, ERG27, REA1,
YLR112W, AVL9, CFT2, ZRT2, CKI1, PDC5, PUT1, YLR152C, IDP2, CBF5, YLR184W, SKG3, ATG26, SEC13, CRR1, FRE1, COA4, MSC3, ECM22, BNA5, CDD1, YLR255C, YLR257W, LCB5, MET17,
UBC12, CDA1, CDA2, CDC25, YLR311C, PEX30, REC102, YLR338W, SPO77, GAS2, YLR345W, DIC1, ADE13, VPS38, DCR2, YLR363W-A, GRX8, ARC18, CSR1, BDF1, CTR3, PUN1, URA4, CAR2, SST2,
PDP3, PAU4, PHO84, YML119W, NAB6, ATR1, DAT1, COQ5, TAF13, DUS1, CFF1, WAR1, COG8, DAK1, ITT1, SMA2, NTE1, HUG1, GAL80, PRM6, RRN11, SPT5, VRL1, PLB2, PLB1,
ANY1, SPO20, PEX9, STB4, RSF1, RCH1, CSM3, UBX4, NAT4, TVP18, RCO1, ADH3, VBA1, SNZ1, MUB1, SRT1, SPG4, MED11, SHH3, ADE17, GID8, LDO16, ATG16, CVM1, HLJ1,
YMR173W-A, PAI3, SIP18, FPY1, GCV2, ICY1, YMR209C, CEF1, TRS130, FSH2, MRPL44, ORA1, FUS2, TRI1, RNH1, ZRC1, ADG3, YMR245W, YMR253C, PET111, ROY1, YMR265C, RSN1, RRN9, URA10,
CAT8, GPI12, YKU70, DSS1, ADE4, YME2, ADH2, UBP15, NIP1, YMR315W, YMR316C-B, YMR317W, YMR321C, COS1, SNZ2, HXT14, MRPS18, PRM1, MET2, GOR1, ALP1, PIK1, ATX1, SIN4, YNL234W,
YNL228W, SPS19, GCR2, SLZ1, YNL195C, DUG3, SKO1, YNL165W, CBK1, ASI2, NSG2, ALF1, MFA2, MPF1, YNL134C, TEP1, TOM70, NCS2, DBP2, LEU4, YNL095C, APP1, MSK1, YNL057W, LAP2,
NCE103, YNL018C, HEF3, YNL011C, ATO2, URK1, ATP23, EGO4, MVD1, AGA1, FPK1, LYS9, NOG2, HOL1, BIO5, MNT4, YNR064C, PDR18, YNR071C, HXT17, MAN2, AIF1, COS10, YOL162W, YOL160W,
YOL159C-A, CSS3, ENB1, HPF1, ZPS1, YOL153C, FRE7, SPT20, RIB4, GAS4, YGK3, MDH2, TRM11, SMF1, MCH4, RRI2, PAP2, ITR2, IZH4, SPO21, HAL9, ATG34, SDH5, HST1, RTG1,
YOL057W, RRT8, YOL035C, MDM38, YOL024W, CMK2, IRC10, HRD1, YSP3, DNL4, AUS1, YOR013W, RTS1, PEP12, YOR041C, TMC1, VHS3, ASE1, SLD7, YOR062C, CYT1, GYP1, NRT1, YOR082C, RKI1,
AZF1, ADE2, YOR131C, VPS17, YOR139C, ARP8, SPP2, ATG40, ISN1, DCS2, MPC54, YOR186W, SPR1, PEX27, TOA1, SPR2, STE13, RCN2, WTM2, WTM1, HES1, SSP2, PUS7, OSW1, PAC1,
TPO4, YOR283W, RDL2, SNF2, MUM3, RAX1, CPA1, SPS4, SFG1, COT1, LDB19, MYO2, YOR333C, UBC11, YOR342C, YOR343C, REV1, PYK2, MNE1, VTS1, YOR364W, YOR365C, SCP1, ALD4, GDH1,
AMF1, YOR379C, FIT2, FIT3, FRE5, YOR387C, SAM3, PBI1, DIP5, CUB1, YPL257W, HFI1, YPL251W, GYP5, RBD2, YPL245W, HUT1, GRE1, FLC1, TPK2, YPL197C, APL5, RSA1, PRM3, GUP2,
TCO89, NIP100, DAP1, SET6, YPL162C, KES1, SPO19, HHO1, NAN1, VPS30, YPL113C, CAR1, GDE1, ATG21, EEB1, RPS9A, CWC27, LGE1, OAZ1, ISM1, YPL035C, SRL4, TRM44, SMA1, RMI1,
RAD1, VTC3, RET3, NCR1, CIT3, YPR002C-A, AIM45, ICL2, SUT2, CMR3, YPR015C, AGC1, YOP1, CSR2, TFB4, YPR064W, YPR077C, ASR1, YPR099C, ISR1, DBF20, MRD1, CLB5, ANT1, YPR130C,
MSS18, RRP9, MEP3, LOA1, TAZ1, YPR146C, TPO3, GPH1, DPM1, QCR2, AQY1, OPT2, YPR196W, SNR161, SNR80, SNR81, SNR84, SNR86, SNR87, GDH3, BDH2, BDH1, GCV3, YAL037W, FRT2,
DRS2, LDS1, CYS3, NUP60, ADE1, DFP1, YAR030C, YAT1, SWH1, YAR053W, PHO11, YAR075W, YBL113C, MIX23, PKC1, RTG3, ATP1, BNA4, BRN1, SCS22, HOI1, YBL081W, ATG8, YBL070C, SEF1,
YBL065W, PRX1, PTC3, YBL053W, PIN4, RRT1, FUI1, PRE7, ERD2, YBL029W, PIM1, SCT1, LAA2, ECM15, NTH2, GPI18, HHF1, GRX7, CPP1, GAL10, FUR4, FIG1, FAT1, QDR3, GIP1,
REG2, MRX18, UBP14, TSC3, CNM1, NRG2, TAT1, HSP26, ECM8, UBC4, TEC1, GWT1, ARG3, IML2, PRY1, PRY3, JEM1, YJL070C, UTP18, YJL068C, MRPL8, TDH1, CHM7, SDH9, YJL043W,
MHP1, LOH1, IRC18, ECM19, YBR219C, COQ21, TYC1, YCL012C, SNR19, SNR17B, YER078W-A, YFL041W-A, SNR17A, YGR146C-A, LSO2, YGR204C-A, SNR11, DPI8, DPA10, NME1, YMR175W-A, YMR230W-A, SNR10, DGR1, MIP6,
YOL013W-B, MCO10, YOR032W-A, SNR13, LSR1, YAL063C-A, YAL037C-A, SNR128, AAP1, SNR3, SNR30, SNR32, SNR33, SNR34, SNR35, SNR36, SNR37, SNR38, SNR4, SNR42, SNR45, SNR46, SNR47, SNR5, SNR50,
SNR56, SNR58, SNR6, SNR63, SNR64, SNR68, SNR69, SNR71, SNR8, YDR210C-D, YMR050C, RPR1, SCR1, MIN6, YBL100W-B, RUF23, COX26, WIP1, RDN5-1, YGL194C-A, DPC7, MRA1, YDR183C-A, YDR371C-A, YER006C-A,
YER076W-A, YER084W-A, YER088W-B, YER133W-A, YER158W-A, YFL021C-A, YFL013W-A, YHL006W-A, YHR165W-A, YHR193C-A, YIL100C-A, YIR030W-A, YLL047W, YLR120W-A, YPL222C-A
